MNXR106981: 1,4-diguanidinobutane amidinohydrolase

Reaction: urea (MNXM117) + agmatine (MNXM328) = 1,4-diguanidinobutane (MNXM4220) + H2O (WATER)
Mass and charge balanced.
Compounds:
- urea (MNXM117; chebi:16199), CH4N2O, charge 0, SMILES [H]N([H])C(=O)N([H])[H]
- agmatine (MNXM328; chebi:58145), C5H16N4, charge 2, SMILES NC(=[NH2+])NCCCC[NH3+]
- 1,4-diguanidinobutane (MNXM4220; chebi:57848), C6H18N6, charge 2, SMILES NC(=[NH2+])NCCCCNC(N)=[NH2+]
- H2O (WATER; mnx:WATER), H2O, charge 0, SMILES [H]O[H]
EC numbers: 3.5.3.20 (diguanidinobutanase)

The same reaction in each source database:
- KEGG R01418 (1,4-diguanidinobutane amidinohydrolase): Agmatine + Urea <=> Arcaine + H2O
- MetaCyc DIGUANIDINOBUTANASE-RXN: H2O + 1,4-diguanidinobutane = urea + agmatine
- Rhea 13597: 1,4-diguanidinobutane + H2O = agmatine + urea
- ModelSEED rxn01031 (1,4-diguanidinobutane amidinohydrolase; R01418; diguanidinobutanase): Urea + Agmatine = H2O + 1,4-Diguanidinobutane
